Wasf1: innate immunity interactions
Curated in InnateDB. Organism: Mus musculus.

- Wasf1 interacts with Irf8 (physical association; Wasf1 dna). chromatin immunoprecipitation array, macrophage, ascites, PMID 21731497